TIMES syndrome
KEGG disease H02850
Category: Congenital malformation

TIMES syndrome is a novel multisystem disorder characterized by telangiectasia, impaired intellectual development, microcephaly, metaphyseal dysplasia, eye abnormalities, and short stature. It has been reported that mutations in LRRC8C cause this disease. LRRC8C encodes a subunit of the volume-regulated anion channels (VRACs), key players in regulatory volume decrease of vertebrate cells by mediating the extrusion of chloride and organic osmolytes.

## Genes
* LRRC8C (leucine rich repeat containing 8 VRAC subunit C)

## Classification
* Human diseases in ICD-11 classification > 20 Developmental anomalies > Multiple developmental anomalies or syndromes > LD2F  Syndromes with multiple structural anomalies, without predominant body system involvement

## Cross-references
* ICD-11: LD2F.Y
* OMIM: 621056

## References
* Quinodoz M et al. De novo variants in LRRC8C resulting in constitutive channel activation cause a human multisystem disorder. EMBO J 44:413-436 (2025) doi:10.1038/s44318-024-00322-y
* Konig B and Stauber T. Biophysics and Structure-Function Relationships of LRRC8-Formed Volume-Regulated Anion Channels. Biophys J 116:1185-1193 (2019) doi:10.1016/j.bpj.2019.02.014
